Phosphatidylethanolamines
Mus musculus, Comparative Toxicogenomics Database, MeSH D010714

Effects on cell and tissue processes:
- [[Pyridostigmine Bromide co-treated with Permethrin] affects cellular lipid metabolic process] which results in decreased abundance of Phosphatidylethanolamines, in Brain (PMID 27984134)
- [PDE6B protein affects compound eye photoreceptor development] which results in decreased abundance of Phosphatidylethanolamines, in Retina (PMID 33465374)
- [hexabromocyclododecane affects lipid metabolic process] which affects the abundance of Phosphatidylethanolamines, in Brain (PMID 39037918)
- [[perfluorohexanesulfonic acid co-treated with Dietary Fats co-treated with Dietary Carbohydrates] affects phosphatidylethanolamine metabolic process] which affects the abundance of Phosphatidylethanolamines, in Serum (PMID 32991729)
- [[perfluorooctane sulfonic acid co-treated with Dietary Fats co-treated with Dietary Carbohydrates] affects phosphatidylethanolamine metabolic process] which affects the abundance of Phosphatidylethanolamines, in Serum (PMID 32991729)
- [sodium iodate affects phosphatidylethanolamine metabolic process] which affects the abundance of Phosphatidylethanolamines, in Retina (PMID 33465374)
- [[TNF protein co-treated with bavachin co-treated with epimedin B] affects phosphatidylethanolamine metabolic process] which results in increased abundance of Phosphatidylethanolamines, in Liver (PMID 37866487)
- [Dioctyl Sulfosuccinic Acid affects phospholipid metabolic process] which results in increased secretion of Phosphatidylethanolamines, in Plasma (PMID 30728429)
- [Dietary Fats affects regulation of lipid metabolic process] which results in decreased abundance of Phosphatidylethanolamines, in Colon, Epithelium (PMID 29346762)
- [Diethylhexyl Phthalate affects regulation of phosphatidylethanolamine metabolic process] which results in increased abundance of Phosphatidylethanolamines, in Plasma (PMID 31577137)
- [diisononyl phthalate affects regulation of phosphatidylethanolamine metabolic process] which affects the abundance of Phosphatidylethanolamines, in Plasma (PMID 31577137)
- [diisononyl phthalate affects regulation of phosphatidylethanolamine metabolic process] which affects the abundance of Phosphatidylethanolamines, in Liver, Plasma (PMID 33223173)
